1-deoxy-D-xylulose 5-phosphate biosynthesis in Nitrobacter hamburgensis (strain DSM 10229 / NCIMB 13809 / X14)

Class: Metabolic intermediate biosynthesis

Sub-pathway: 1-deoxy-D-xylulose 5-phosphate from D-glyceraldehyde 3-phosphate and pyruvate
Step 1 of 1: 1-deoxy-D-xylulose-5-phosphate synthase, gene dxs (Nham_0778), UniProt Q1QQ40, EC 2.2.1.7
  D-glyceraldehyde 3-phosphate + pyruvate + H(+) = 1-deoxy-D-xylulose 5-phosphate + CO2 [RHEA:12605]
  Cofactors: Mg(2+), thiamine diphosphate
  Evidence for the pathway: by sequence model
